Clk4 (MGI:MGI:1098551)
GO-CAM causal activity model. Organism: Mus musculus.

Annotated activities:
- Clk4 acts causally upstream of or within protein autophosphorylation [direct assay: PMID 9307018]
- Clk4 acts causally upstream of or within peptidyl-tyrosine phosphorylation [direct assay: PMID 9307018]
- Clk4 has protein tyrosine kinase activity [direct assay: PMID 9307018]
Other statements:
- Clk4 (located in nucleus) [direct assay: PMID 9307018]